Model showing the proposed dual role of Ipl1p in promoting chromosome biorientation and checkpoint activation in response to mono-oriented chromosomes
Ipl1p-dependent phosphorylation of Mad3p is required for the spindle checkpoint response to lack of tension at kinetochores. Emma M.J. King, et al. Genes Dev. 2007 May 15;21(10):1163-1168. PMC1865488, F5

Model showing the proposed dual role of Ipl1p in promoting chromosome biorientation and checkpoint activation in response to mono-oriented chromosomes. The activation of the checkpoint machinery by lack of tension is shown as a direct response mediated through Mad3p phosphorylation by Ipl1p that is separate from the pathway that activates the checkpoint in response to unattached kinetochores, as supported by the properties of the Mad3p phosphorylation site mutants described in this study.

Text mining of the figure suggests these Homo sapiens genes: PSEN1, KIF22, BUB1, CENPH, PSEN2, CENPC, CENPF, MAD2L1, PAFAH1B1, ZW10, CENPE, SUGT1, SUMO3, SMC1A, APC, BUB3, DCTN2, BUB1B
